OptFlux repository model iCyn731: Glycosphingolipid biosynthesis - ganglio series
Organism: an organism that the file does not name
2 reactions and 2 genes.
The model file names no subsystems; reactions are grouped by the subsystem or pathway that their identifiers have in BiGG, VMH, KEGG or MetaCyc, so a group may be only a fragment of its pathway.

1. D-Galactosyl-N-acetyl-D-galactosaminyl-(N-acetylneuraminyl)-D- (rxn11612), EC 3.2.1.23
   H2O + GM1 -> GM2 + Galactose  (cytosol)
   Genes: Cyan7425_2021

2. N-Acetyl-D-galactosaminyl-(N-acetylneuraminyl)-D-galactosyl-D- (rxn06737), EC 3.2.1.52
   H2O + GM2 -> N-Acetyl-D-chondrosamine + GM3  (cytosol)
   Genes: Cyan7425_0839

Genes: Cyan7425_0839, Cyan7425_2021